Pathway: L-methionine biosynthesis via de novo pathway
Organism: Streptomyces coelicolor (strain ATCC BAA-471 / A3(2) / M145)

Class: Amino-acid biosynthesis

Sub-pathway: L-methionine from L-homocysteine (MetE route)
Step 1 of 1: 5-methyltetrahydropteroyltriglutamate--homocysteine methyltransferase, gene metE (SCO0985), UniProt Q93J59, EC 2.1.1.14
  5-methyltetrahydropteroyltri-L-glutamate + L-homocysteine = tetrahydropteroyltri-L-glutamate + L-methionine [RHEA:21196]
  Cofactors: Zn(2+)
  Function: Catalyzes the transfer of a methyl group from 5-methyltetrahydrofolate to homocysteine resulting in methionine formation.
  Evidence for the pathway: by sequence model
